Replication-coupled disassembly and reassembly of nucleosomes

Organism: Plasmodium falciparum 3D7
Source: Malaria Parasite Metabolic Pathways (MPMP)

Category: Genetic Information Processing > Histones and their modifications

Proteins in the map:
- ASF1: PF3D7_1224500 (histone chaperone ASF1)
- CAF-1: PF3D7_0501800 (chromatin assembly factor 1 subunit a CAF1A); PF3D7_1329300 (chromatin assembly factor 1 subunit, putative)
- FACT: PF3D7_0517400 (FACT complex subunit SPT16, putative); PF3D7_1441400 (FACT complex subunit SSRP1, putative)
- H2A: PF3D7_0617800 (histone H2A)
- H2B: PF3D7_1105100 (histone H2B)
- H3: PF3D7_0514700 (morn repeat protein, putative); PF3D7_0610400 (histone H3); PF3D7_1333700 (histone H3-like centromeric protein CSE4)
- H4: PF3D7_1105000 (histone H4)
- MCM2-7 (EC 1.3.3.6): PF3D7_0527000 (DNA replication licensing factor MCM3, putative)
- MCM2-7: PF3D7_0705400 (DNA replication licensing factor MCM7); PF3D7_1211700 (DNA replication licensing factor MCM5, putative); PF3D7_1317100 (DNA replication licensing factor MCM4); PF3D7_1355100 (DNA replication licensing factor MCM6)
- MCM2-7 (EC 3.6.4.12): PF3D7_1211300 (DNA helicase MCM8, putative); PF3D7_1417800 (DNA replication licensing factor MCM2)
- NAPL: PF3D7_1203700 (nucleosome assembly protein)
- PCNA: PF3D7_1226600 (proliferating cell nuclear antigen 2); PF3D7_1361900 (proliferating cell nuclear antigen 1)
- pol delta (EC 2.7.7.7): PF3D7_0308000 (DNA polymerase delta small subunit, putative); PF3D7_1017000 (DNA polymerase delta catalytic subunit)
- pol e (EC 2.7.7.7): PF3D7_0308000 (DNA polymerase delta small subunit, putative); PF3D7_0630300 (DNA polymerase epsilon catalytic subunit A, putative)
